Relations of Homo sapiens CAMK2G in PhosphoSitePlus, through Pathway Commons

CAMK2G controls phosphorylation of CACNA1H [PMID 16917542, 38001892]; DAB2 [PMID 18212344, 20068231, 21712546, 21983960, 23186163, 23312004 and 6 more]; ITPKB [PMID 18669648, 20363803, 21712546, 22115753, 22496350, 22617229 and 7 more]; NR1H2 [PMID 21331046]; OCLN [PMID 27185880].
CAMK2G has its phosphorylation controlled by CAMK2B [PMID 17081983, 17627985, 18669648, 18691976, 19369195, 19884317 and 18 more].
CAMK2G has its state changed by CAMK2B [PMID 17081983, 17627985, 18669648, 18691976, 19369195, 19884317 and 19 more].